natR to natK operon
Bacillus subtilis 168, SubtiWiki

Genes in order:
1. natR (BSU_02740): two-component response regulator
2. natK (BSU_02730): two-component sensor kinase
